# DEAF1 (DEAF1 transcription factor)

Organism: Homo sapiens
Source: TRRUST v2
Content: regulatory links found by sentence-based text mining and checked by hand

Repressed targets (1):
- HTR1A (5-hydroxytryptamine receptor 1A): PMID 14507979

Targets, direction not stated (1):
- GDF5 (growth differentiation factor 5): PMID 24861163
